MNXR114631: 2-hydroxy-2-methylpropanoyl-CoA CoA-carbonylmutase

Reaction: (3S)-3-hydroxybutanoyl-CoA = 2-hydroxyisobutanoyl-CoA
Mass and charge balanced.
Compounds:
- (3S)-3-hydroxybutanoyl-CoA (MNXM1105912; chebi:57316), C25H38N7O18P3S, charge -4, SMILES C[C@H](O)CC(=O)SCCNC(=O)CCNC(=O)[C@H](O)C(C)(C)COP(=O)([O-])OP(=O)([O-])OC[C@H]1O[C@@H](N2C=NC3=C2N=CN=C3N)[C@H](O)[C@@H]1OP(=O)([O-])[O-]
- 2-hydroxyisobutanoyl-CoA (MNXM162736; chebi:131780), C25H38N7O18P3S, charge -4, SMILES CC(C)(O)C(=O)SCCNC(=O)CCNC(=O)[C@H](O)C(C)(C)COP(=O)([O-])OP(=O)([O-])OC[C@H]1O[C@@H](N2C=NC3=C2N=CN=C3N)[C@H](O)[C@@H]1OP(=O)([O-])[O-]
EC numbers: 5.4.99.64 (2-hydroxyisobutanoyl-CoA mutase)

The same reaction in each source database:
- KEGG R11334 (2-hydroxy-2-methylpropanoyl-CoA CoA-carbonylmutase): 2-Hydroxyisobutanoyl-CoA <=> (S)-3-Hydroxybutanoyl-CoA
- MetaCyc RXN-17605: 2-hydroxy-2-methylpropanoyl-CoA <=> (S)-3-hydroxybutanoyl-CoA
- Rhea 49592: 2-hydroxyisobutanoyl-CoA = (3S)-3-hydroxybutanoyl-CoA
- ModelSEED rxn43314: 2-hydroxy-2-methylpropanoyl-CoA = (S)-3-Hydroxybutyryl-CoA
